MNXR186031: L-iduronidase

Reaction: alpha-L-iduronic acid (MNXM3634) + Dermatan-NacGal (MNXM738280) = Dermatan-Sulfate (MNXM737216) + H2O (WATER)
Not balanced or not checked.
Compounds:
- alpha-L-iduronic acid (MNXM3634; chebi:43394), C6H10O7, charge 0, SMILES O=C(O)[C@@H]1O[C@@H](O)[C@H](O)[C@@H](O)[C@@H]1O
- Dermatan-NacGal (MNXM738280; seedM:cpd26949), C8H13NO6*2, charge 0, SMILES [*]O[C@@H]1O[C@H](CO)[C@H](O)[C@H](O[*])[C@H]1NC(C)=O
- Dermatan-Sulfate (MNXM737216; seedM:cpd26950), C54H76N3O56S4*3, charge -6, SMILES [*][NH2+][C@@H](CO[C@@H]1OC[C@@H](O[C@@H]2O[C@H](CO)[C@H](O)[C@H](O[C@@H]3O[C@H](CO)[C@H](O)[C@H](O[C@@H]4O[C@H](C(=O)[O-])[C@@H](O[C@@H]5O[C@H](CO)[C@H](OS(=O)(=O)[O-])[C@H](O[C@@H]6O[C@@H](C(=O)[O-])[C@@H](O[C@@H]7O[C@H](CO)[C@H](OS(=O)(=O)[O-])[C@H](O[C@@H]8O[C@@H](C(=O)[O-])[C@@H](O[*])[C@H](O)[C@H]8OS(=O)(=O)[O-])[C@H]7NC(C)=O)[C@H](O)[C@H]6OS(=O)(=O)[O-])[C@H]5NC(C)=O)[C@H](O)[C@H]4O)[C@H]3O)[C@H]2O)[C@H](O)[C@H]1O)C([*])=O
- H2O (WATER; mnx:WATER), H2O, charge 0, SMILES [H]O[H]
EC numbers: 3.2.1.76 (L-iduronidase)

The same reaction in each source database:
- ModelSEED rxn44975: H2O + Dermatan-Sulfate = IdoA + Dermatan-NacGal
